Relations of Homo sapiens IGSF23 in Comparative Toxicogenomics Database, through Pathway Commons

IGSF23 is affected by Lasiocarpine [PMID 32234424]; O-methyleugenol [PMID 32234424]; S-(1,2-dichlorovinyl)-L-cysteine [PMID 35811015]; benzo[a]pyrene [PMID 32234424]; lipopolysaccharide [PMID 35811015]; urethane [PMID 28818685].